# ATP:2-deoxy-D-ribose 5-phosphotransferase
KEGG reaction R02750

## Equation
2-Deoxy-D-ribose 5-phosphate + ADP <=> Deoxyribose + ATP

## Compounds
ATP (C00002, C10H16N5O13P3)
ADP (C00008, C10H15N5O10P2)
2-Deoxy-D-ribose 5-phosphate (C00673, C5H11O7P)
Deoxyribose (C01801, C5H10O4)

## Substrate-product pairs
ATP / ADP (RC00002)
2-Deoxy-D-ribose 5-phosphate / Deoxyribose (RC00017)

## Pathways
Pentose phosphate pathway (map00030)
Metabolic pathways (map01100)

## Enzymes
ribokinase (EC 2.7.1.15)
deoxyribokinase (EC 2.7.1.229)

## Orthologs
ribokinase (rbsK, RBKS, K00852): human RBKS; budding yeast RBK1; Arabidopsis AT1G17160; E. coli rbsK
deoxyribokinase (deoK, K28747)

## Cross-references
RHEA: 30874
